PHRF1
Organism: Homo sapiens
Identifier: Q9P1Y6
Protein name: PHD and RING finger domain-containing protein 1

Regulation collected from pathway and interaction resources:
- BIRC6+RPS27A complex activates PHRF1 [SIGNOR; PMID 34199813]
- BIRC6+UBA52 complex activates PHRF1 [SIGNOR; PMID 34199813]
- BIRC6+UBB complex activates PHRF1 [SIGNOR; PMID 34199813]
- BIRC6+UBC complex activates PHRF1 [SIGNOR; PMID 34199813]
- RPS27A+UBE2A complex activates PHRF1 [SIGNOR; PMID 34199813]
- RPS27A+UBE2B complex activates PHRF1 [SIGNOR; PMID 34199813]
- RPS27A+UBE2C complex activates PHRF1 [SIGNOR; PMID 34199813]
- RPS27A+UBE2D1 complex activates PHRF1 [SIGNOR; PMID 34199813]
- RPS27A+UBE2D2 complex activates PHRF1 [SIGNOR; PMID 34199813]
- RPS27A+UBE2D3 complex activates PHRF1 [SIGNOR; PMID 34199813]
- RPS27A+UBE2D4 complex activates PHRF1 [SIGNOR; PMID 34199813]
- RPS27A+UBE2E1 complex activates PHRF1 [SIGNOR; PMID 34199813]
- RPS27A+UBE2E2 complex activates PHRF1 [SIGNOR; PMID 34199813]
- RPS27A+UBE2E3 complex activates PHRF1 [SIGNOR; PMID 34199813]
- RPS27A+UBE2G1 complex activates PHRF1 [SIGNOR; PMID 34199813]
- RPS27A+UBE2G2 complex activates PHRF1 [SIGNOR; PMID 34199813]
- RPS27A+UBE2H complex activates PHRF1 [SIGNOR; PMID 34199813]
- RPS27A+UBE2I complex activates PHRF1 [SIGNOR; PMID 34199813]
- RPS27A+UBE2J1 complex activates PHRF1 [SIGNOR; PMID 34199813]
- RPS27A+UBE2J2 complex activates PHRF1 [SIGNOR; PMID 34199813]
- RPS27A+UBE2K complex activates PHRF1 [SIGNOR; PMID 34199813]
- RPS27A+UBE2L3 complex activates PHRF1 [SIGNOR; PMID 34199813]
- RPS27A+UBE2L5 complex activates PHRF1 [SIGNOR; PMID 34199813]
- RPS27A+UBE2L6 complex activates PHRF1 [SIGNOR; PMID 34199813]
- RPS27A+UBE2M complex activates PHRF1 [SIGNOR; PMID 34199813]
- RPS27A+UBE2N complex activates PHRF1 [SIGNOR; PMID 34199813]
- RPS27A+UBE2NL complex activates PHRF1 [SIGNOR; PMID 34199813]
- RPS27A+UBE2Q1 complex activates PHRF1 [SIGNOR; PMID 34199813]
- RPS27A+UBE2Q2 complex activates PHRF1 [SIGNOR; PMID 34199813]
- RPS27A+UBE2R2 complex activates PHRF1 [SIGNOR; PMID 34199813]
- RPS27A+UBE2S complex activates PHRF1 [SIGNOR; PMID 34199813]
- RPS27A+UBE2T complex activates PHRF1 [SIGNOR; PMID 34199813]
- RPS27A+UBE2U complex activates PHRF1 [SIGNOR; PMID 34199813]
- RPS27A+UBE2V1 complex activates PHRF1 [SIGNOR; PMID 34199813]
- RPS27A+UBE2V2 complex activates PHRF1 [SIGNOR; PMID 34199813]
- RPS27A+UBE2W complex activates PHRF1 [SIGNOR; PMID 34199813]
- RPS27A+UBE2Z complex activates PHRF1 [SIGNOR; PMID 34199813]
- UBA52+UBE2A complex activates PHRF1 [SIGNOR; PMID 34199813]
- UBA52+UBE2B complex activates PHRF1 [SIGNOR; PMID 34199813]
- UBA52+UBE2C complex activates PHRF1 [SIGNOR; PMID 34199813]
- UBA52+UBE2D1 complex activates PHRF1 [SIGNOR; PMID 34199813]
- UBA52+UBE2D2 complex activates PHRF1 [SIGNOR; PMID 34199813]
- UBA52+UBE2D3 complex activates PHRF1 [SIGNOR; PMID 34199813]
- UBA52+UBE2D4 complex activates PHRF1 [SIGNOR; PMID 34199813]
- UBA52+UBE2E1 complex activates PHRF1 [SIGNOR; PMID 34199813]
- UBA52+UBE2E2 complex activates PHRF1 [SIGNOR; PMID 34199813]
- UBA52+UBE2E3 complex activates PHRF1 [SIGNOR; PMID 34199813]
- UBA52+UBE2G1 complex activates PHRF1 [SIGNOR; PMID 34199813]
- UBA52+UBE2G2 complex activates PHRF1 [SIGNOR; PMID 34199813]
- UBA52+UBE2H complex activates PHRF1 [SIGNOR; PMID 34199813]
- UBA52+UBE2I complex activates PHRF1 [SIGNOR; PMID 34199813]
- UBA52+UBE2J1 complex activates PHRF1 [SIGNOR; PMID 34199813]
- UBA52+UBE2J2 complex activates PHRF1 [SIGNOR; PMID 34199813]
- UBA52+UBE2K complex activates PHRF1 [SIGNOR; PMID 34199813]
- UBA52+UBE2L3 complex activates PHRF1 [SIGNOR; PMID 34199813]
- UBA52+UBE2L5 complex activates PHRF1 [SIGNOR; PMID 34199813]
- UBA52+UBE2L6 complex activates PHRF1 [SIGNOR; PMID 34199813]
- UBA52+UBE2M complex activates PHRF1 [SIGNOR; PMID 34199813]
- UBA52+UBE2N complex activates PHRF1 [SIGNOR; PMID 34199813]
- UBA52+UBE2NL complex activates PHRF1 [SIGNOR; PMID 34199813]
- UBA52+UBE2Q1 complex activates PHRF1 [SIGNOR; PMID 34199813]
- UBA52+UBE2Q2 complex activates PHRF1 [SIGNOR; PMID 34199813]
- UBA52+UBE2R2 complex activates PHRF1 [SIGNOR; PMID 34199813]
- UBA52+UBE2S complex activates PHRF1 [SIGNOR; PMID 34199813]
- UBA52+UBE2T complex activates PHRF1 [SIGNOR; PMID 34199813]
- UBA52+UBE2U complex activates PHRF1 [SIGNOR; PMID 34199813]
- UBA52+UBE2V1 complex activates PHRF1 [SIGNOR; PMID 34199813]
- UBA52+UBE2V2 complex activates PHRF1 [SIGNOR; PMID 34199813]
- UBA52+UBE2W complex activates PHRF1 [SIGNOR; PMID 34199813]
- UBA52+UBE2Z complex activates PHRF1 [SIGNOR; PMID 34199813]
- UBB+UBE2A complex activates PHRF1 [SIGNOR; PMID 34199813]
- UBB+UBE2B complex activates PHRF1 [SIGNOR; PMID 34199813]
- UBB+UBE2C complex activates PHRF1 [SIGNOR; PMID 34199813]
- UBB+UBE2D1 complex activates PHRF1 [SIGNOR; PMID 34199813]
- UBB+UBE2D2 complex activates PHRF1 [SIGNOR; PMID 34199813]
- UBB+UBE2D3 complex activates PHRF1 [SIGNOR; PMID 34199813]
- UBB+UBE2D4 complex activates PHRF1 [SIGNOR; PMID 34199813]
- UBB+UBE2E1 complex activates PHRF1 [SIGNOR; PMID 34199813]
- UBB+UBE2E2 complex activates PHRF1 [SIGNOR; PMID 34199813]
- UBB+UBE2E3 complex activates PHRF1 [SIGNOR; PMID 34199813]
- UBB+UBE2G1 complex activates PHRF1 [SIGNOR; PMID 34199813]
- UBB+UBE2G2 complex activates PHRF1 [SIGNOR; PMID 34199813]
- UBB+UBE2H complex activates PHRF1 [SIGNOR; PMID 34199813]
- UBB+UBE2I complex activates PHRF1 [SIGNOR; PMID 34199813]
- UBB+UBE2J1 complex activates PHRF1 [SIGNOR; PMID 34199813]
- UBB+UBE2J2 complex activates PHRF1 [SIGNOR; PMID 34199813]
- UBB+UBE2K complex activates PHRF1 [SIGNOR; PMID 34199813]
- UBB+UBE2L3 complex activates PHRF1 [SIGNOR; PMID 34199813]
- UBB+UBE2L5 complex activates PHRF1 [SIGNOR; PMID 34199813]
- UBB+UBE2L6 complex activates PHRF1 [SIGNOR; PMID 34199813]
- UBB+UBE2M complex activates PHRF1 [SIGNOR; PMID 34199813]
- UBB+UBE2N complex activates PHRF1 [SIGNOR; PMID 34199813]
- UBB+UBE2NL complex activates PHRF1 [SIGNOR; PMID 34199813]
- UBB+UBE2Q1 complex activates PHRF1 [SIGNOR; PMID 34199813]
- UBB+UBE2Q2 complex activates PHRF1 [SIGNOR; PMID 34199813]
- UBB+UBE2R2 complex activates PHRF1 [SIGNOR; PMID 34199813]
- UBB+UBE2S complex activates PHRF1 [SIGNOR; PMID 34199813]
- UBB+UBE2T complex activates PHRF1 [SIGNOR; PMID 34199813]
- UBB+UBE2U complex activates PHRF1 [SIGNOR; PMID 34199813]
- UBB+UBE2V1 complex activates PHRF1 [SIGNOR; PMID 34199813]
- UBB+UBE2V2 complex activates PHRF1 [SIGNOR; PMID 34199813]
- UBB+UBE2W complex activates PHRF1 [SIGNOR; PMID 34199813]
- UBB+UBE2Z complex activates PHRF1 [SIGNOR; PMID 34199813]
- UBC+UBE2A complex activates PHRF1 [SIGNOR; PMID 34199813]
- UBC+UBE2B complex activates PHRF1 [SIGNOR; PMID 34199813]
- UBC+UBE2C complex activates PHRF1 [SIGNOR; PMID 34199813]
- UBC+UBE2D1 complex activates PHRF1 [SIGNOR; PMID 34199813]
- UBC+UBE2D2 complex activates PHRF1 [SIGNOR; PMID 34199813]
- UBC+UBE2D3 complex activates PHRF1 [SIGNOR; PMID 34199813]
- UBC+UBE2D4 complex activates PHRF1 [SIGNOR; PMID 34199813]
- UBC+UBE2E1 complex activates PHRF1 [SIGNOR; PMID 34199813]
- UBC+UBE2E2 complex activates PHRF1 [SIGNOR; PMID 34199813]
- UBC+UBE2E3 complex activates PHRF1 [SIGNOR; PMID 34199813]
- UBC+UBE2G1 complex activates PHRF1 [SIGNOR; PMID 34199813]
- UBC+UBE2G2 complex activates PHRF1 [SIGNOR; PMID 34199813]
- UBC+UBE2H complex activates PHRF1 [SIGNOR; PMID 34199813]
- UBC+UBE2I complex activates PHRF1 [SIGNOR; PMID 34199813]
- UBC+UBE2J1 complex activates PHRF1 [SIGNOR; PMID 34199813]
- UBC+UBE2J2 complex activates PHRF1 [SIGNOR; PMID 34199813]
- UBC+UBE2K complex activates PHRF1 [SIGNOR; PMID 34199813]
- UBC+UBE2L3 complex activates PHRF1 [SIGNOR; PMID 34199813]
- UBC+UBE2L5 complex activates PHRF1 [SIGNOR; PMID 34199813]
- UBC+UBE2L6 complex activates PHRF1 [SIGNOR; PMID 34199813]
- UBC+UBE2M complex activates PHRF1 [SIGNOR; PMID 34199813]
- UBC+UBE2N complex activates PHRF1 [SIGNOR; PMID 34199813]
- UBC+UBE2NL complex activates PHRF1 [SIGNOR; PMID 34199813]
- UBC+UBE2Q1 complex activates PHRF1 [SIGNOR; PMID 34199813]
- UBC+UBE2Q2 complex activates PHRF1 [SIGNOR; PMID 34199813]
- UBC+UBE2R2 complex activates PHRF1 [SIGNOR; PMID 34199813]
- UBC+UBE2S complex activates PHRF1 [SIGNOR; PMID 34199813]
- UBC+UBE2T complex activates PHRF1 [SIGNOR; PMID 34199813]
- UBC+UBE2U complex activates PHRF1 [SIGNOR; PMID 34199813]
- UBC+UBE2V1 complex activates PHRF1 [SIGNOR; PMID 34199813]
- UBC+UBE2V2 complex activates PHRF1 [SIGNOR; PMID 34199813]
- UBC+UBE2W complex activates PHRF1 [SIGNOR; PMID 34199813]
- UBC+UBE2Z complex activates PHRF1 [SIGNOR; PMID 34199813]
- Binding partners, no direction known: CSNK2B [HINT, IntAct; PMID 33961781, 21988832]

Intercellular roles and location: intracellular